Complex: Pcdhga1-Pcdhgb2 complex
Organism: Mus musculus
Source: CORUM 5.0

Subunits:
Pcdha4
Pcdhgb2